# L-2,3-Dihydrodipicolinate
KEGG compound C03340
Also called: Dihydrodipicolinic acid; Dihydrodipicolinate; 2,3-Dihydrodipicolinate; (S)-2,3-Dihydropyridine-2,6-dicarboxylate

Properties
- Formula: C7H7NO4
- Exact mass: 169.0375
- Mol weight: 169.13

Cross-references
- PubChem: 6183
- KNApSAcK: C00007500
- NIKKAJI: J1.558.475K
